Vancomycin biosynthetic gene cluster (DoBISCUIT) (part 2 of 3)

Organism: Amycolatopsis orientalis; strain ATCC 19795 (=NBRC 12806)

- oxyC (Vanco_00140, HE589771 40162-41382, +): putative cytochrome P450. 3rd cross-linking AB ring; 3.3 modification reduction
  comment BLAST id100% Amycolatopsis orientalis (Nocardia orientalis)_cyp165C4(oxyC) Cytochrome P450 165C4 (Vancomycin biosynthesis protein OxyC) G4V4R6とAA配列は全く同じ。 --- [PMID: 12207020](2002) A. orientalis DSM40040からのoxyA, oxyB, and oxyCのクローニングとシークエンス。 OxyCに関しては配列解析のみ。 --- [PMID: 12888556](2003) OxyCの結晶構造解析。 ACC O87675 NITE Balhi_00130 PmId PMID 12404385: The Biosynthesis of Vancomycin-Type Glycopeptide Antibiotics-The Order of the Cyclization Steps This work was supported by the Deutsche Forschungsgemeinschaft (SFB 323) and by a grant of the EU (MEGATOP, QLK3-1999-00650). R. D. S. gratefully acknowledges the support of a Feodor-Lynen Fellowship granted by the Alexander-von-Humboldt Stiftung. We thank Corina Bihlmaier and Volker Pfeifer for help with transformation and Southern hybridization, J. A. Moss (La Jolla (USA)) for critical comments on the manuscript and Prof. Dr. M. E. Maier and Prof. Dr. H.-P. Fiedler (Tubingen) for generous support. (Angew Chem Int Ed Engl. , 2001) PMID 16730832: Genetic analysis of the balhimycin (vancomycin-type) oxygenase genes. (J Biotechnol. , 2006) Curator's comment: BLAST id88% Amycolatopsis balhimycina_oxyC P450 monooxygenase --- [PMID: 12404385](2001) oxyAと同様にoxyB, oxyCのmutantを作製し、その産物の構造から各oxygenaseの役割と順番を割り当てている。 1) OxyBによるC-O-D ring systemの形成 2) OxyAによるD-O-E ring systemの形成 3) OxyCによるbiaryl AB systemの形成 また、bicyclic C-O-D-O-E ring中間体は、1LeuのN-methylationと、4HpgのO-glycosylationの基質となれることもわかった。 --- [PMID: 16730832](2006) oxyA, oxyB, oxyCの非極性muta
- vhaA (Vanco_00150, HE589771 41427-42902, +): halogenase. 3.4 other modification
  PMID 24756572: Bis-chlorination of a hexapeptide-PCP conjugate by the halogenase involved in vancomycin biosynthesis. (Org Biomol Chem. , 2014) Curator's comment: halogenase(VhaA)は、PCPに結合したhexapeptideのpositions-2 and -6にあるbeta-hydroxytyrosine残基の芳香環にClを導入できることをin vitro assaysで確認。 よって2つの重要な修飾(VhaAによるCl付加と、OxyBによる架橋結合)はmodule 6で起こる。 Related Reference ACC O87676 NITE Balhi_00140 PmId PMID 11880037: Glycopeptide biosynthesis in Amycolatopsis mediterranei DSM5908: function of a halogenase and a haloperoxidase/perhydrolase. (Chem Biol. , 2002) PMID 15342578: Biosynthesis of chloro-beta-hydroxytyrosine, a nonproteinogenic amino acid of the peptidic backbone of glycopeptide antibiotics. (J Bacteriol. , 2004) Curator's comment: BLAST id96% Amycolatopsis balhimycina_bhaA Halogenase --- [PMID: 11880037](2002) bhaAの8.5kb下流にあるORF(bhp)が明らかになった。BhaAとBhpはbalhimycin生合成でのClの取り込みを担う酵素として検討された。 in-frame欠損株を作成して解析。bhp欠損株ではbalhimycinを生産しなくなる。bhaA欠損株ではグリコシル化されているが塩素化されていないbalhimycinを生産した。 よってhalogenase BhaAのみがbalhimycinの塩素化に必要である。 --- [PMID: 15342578](2004) beta-hydroxytyrosine (beta-HT)形成に関与するoxyDのmutantを利用して、塩素化の起こるタイミングを調査している。 oxyD mutantに塩素化されていないbeta-HTを与えると、塩素化されたbalhimycinが合成された。tyrosine前駆体がBhaAの天然基質であるなら塩素化されたbalhimycinは得られないはずなので、遊離beta-HTより早期生合成段階での塩素化反応は除外される。 また、遊離beta-HTが塩素化されてchloro-beta-HT (CHT)が形成されるかを確認するため、oxyD mutantにCHTを与えて培養したが活性のある化合物は産生されず、CHTはNRPSの基質として使用されなかった。 以上から、塩素化は遊離beta-HTの段階より後、たぶんbalhimycin heptapeptide coreの非リボソーム合成の際に起こると考えられる。 ACC R4T052 PmId PMID 24884615: Comp
- gtfD (Vanco_00160, HE589771 42934-44160, +): glycosyltransferase. L-vancosamine Hpg4; 2.3 modification addition of sugar moiety
  PMID 11294642: Tandem action of glycosyltransferases in the maturation of vancomycin and teicoplanin aglycones: novel glycopeptides. (Biochemistry. , 2001) PMID 12498883: Incorporation of glucose analogs by GtfE and GtfD from the vancomycin biosynthetic pathway to generate variant glycopeptides. (Chem Biol. , 2002) PMID 15122882: Crystal structure of vancosaminyltransferase GtfD from the vancomycin biosynthetic pathway: interactions with acceptor and nucleotide ligands. (Biochemistry. , 2004) PMID 16045364: A systematic investigation of the synthetic utility of glycopeptide glycosyltransferases. (J Am Chem Soc. , 2005) PMID 16946071: Exploiting the reversibility of natural product glycosyltransferase-catalyzed reactions. (Science. , 2006) PMID 24954524: Enzymatic glycosylation of vancomycin aglycon: completion of a total synthesis of vancomycin and N- and C-terminus substituent effects of the aglycon substrate. (Org Lett. , 2014) Curator's comment: A. orientalis ATCC 19795でのvancomycin生合成 gene clusterとして配列が登録されているが、cluster報告論文なし。 --- [PMID: 11294642](2001) ・chloroeremomycin産生A. orientalis A82846由来GtfB, C ・vancomycin産生A. orientalis ATCC19795由来GtfD, E をコードする遺伝子をE. coliでサブクローニング、発現、精製し、活性の特徴づけをしている。 vancomycin生合成における天然基質UDP-vancosamineではなくその4-epimerであるUDP-4-epi-vancosamineを使って、vancomycin pseudoaglyconeへのGtfD活性をテストしたところ、 GtfCと同様にvancomycinの4-epi-vancosamine誘導体であるepivancomycinが産生された。 また、GtfEとGtfDの連携作用により、teicoplanin aglyconeにglucoseと4-epi-vancosamineのdisaccharideを付加することもできた。 --- [P
- gtfE (Vanco_00170, HE589771 44225-45457, +): glycosyltransferase. D-glucose Hpg4; 2.3 modification addition of sugar moiety; EC 2.4.1.310
  PMID 11294642: Tandem action of glycosyltransferases in the maturation of vancomycin and teicoplanin aglycones: novel glycopeptides. (Biochemistry. , 2001) PMID 12498883: Incorporation of glucose analogs by GtfE and GtfD from the vancomycin biosynthetic pathway to generate variant glycopeptides. (Chem Biol. , 2002) PMID 16946071: Exploiting the reversibility of natural product glycosyltransferase-catalyzed reactions. (Science. , 2006) PMID 24954524: Enzymatic glycosylation of vancomycin aglycon: completion of a total synthesis of vancomycin and N- and C-terminus substituent effects of the aglycon substrate. (Org Lett. , 2014) Curator's comment: A. orientalis ATCC 19795でのvancomycin生合成 gene clusterとして配列が登録されているが、cluster報告論文なし。 --- [PMID: 11294642](2001) ・chloroeremomycin産生A. orientalis A82846由来 GtfB, C ・vancomycin産生A. orientalis ATCC19795由来 GtfD, E をコードする遺伝子をE. coliでサブクローニング、発現、精製し、活性の特徴づけをしている。 GtfBの活性により、UDP-glucoseとvancomycin aglyconeから、そのmonoglucosyl中間体であるvancomycin pseudoaglyconeが産生されることをHPLCで確認している。 GtfEは同様の活性があり、さらにteicoplanin aglyconeへのglucose移動もできた。 GtfB/Eによって付加されたglucose部分の2-OHに、GtfC/Dが4-epi-vancosaminyl基を付加することも確認されている。 --- [PMID: 12498883](2002) 合成した様々なUDP-/dTDP-glucose誘導体を用いてGtfEの基質特異性を調査したところ、どれもvancomycin and teicoplanin aglyconesへglucose誘導体を移動することができた。 さらにそこでできたglucosylpeptide変異体へ、GtfDは4-epi-vancosamineを付加することができた(glycosylation部位である2-deoxy置換のあるものを除く)。 これらは各酵素の天然基質ではなく、よってGtfE/GtfDは基質特異性がゆるいことが示されている。 -- [PMID: 16946071](2006) GtfEはふつうのglycosyltransferaseと違い、可逆的に
- vcaC (Vanco_00180, HE589771 45500-46726, +): putative dTDP-3-amino-4-keto-2,3,6-trideoxy-D-glucose C-3 C-methyltransferase. L-vancosamine; 2.3 modification addition of sugar moiety; EC 2.1.1.-
  PMID 24884615: Complete genome sequence and comparative genomic analyses of the vancomycin-producing Amycolatopsis orientalis. (BMC Genomics. , 2014) Curator's comment: BLAST id95% Amycolatopsis orientalis HCCB10007_(AORI_1488) vancomycinの大量産生に使用されているA. orientalis ATCC 43491由来工業用菌株HCCB10007の完全ゲノムシークエンス。そこからvcm cluster(AORI_1471-1505)を同定し、いくつかの遺伝子のmutantsを作製してin vivo機能を特徴づけている。 AORI_1488(vcaC): Methyltransferase family protein このORFに関しては配列解析のみ。 Figure 5ではVasCとされていて、dTDP-L-vancosamineの生合成に割り当てられている。 ACC P96561 NITE Chlor_00150 PmId PMID 11035791: Deoxysugars in glycopeptide antibiotics: enzymatic synthesis of TDP-L-epivancosamine in chloroeremomycin biosynthesis. (Proc Natl Acad Sci U S A. , 2000) Curator's comment: BLAST id93% Amycolatopsis orientalis (Nocardia orientalis) PCZA361.22 ORF14(EvaC)に相当するentry. dTDP-4-keto-6-deoxy-D-glucoseからdTDP-L-epivancosamineを生合成する5つの酵素を、E.coliで発現・精製し、特徴づけしている。 ORF23はdTDP-6-deoxy-4-keto-D-glucoseを基質として、2,6-dideoxy-3,4-diketo-dTDP sugarの分解化合物をもたらした。ORF23とORF25の組み合わせは、C-3アミノ基がequatorialなdTDP-3-amino-2,3,6-trideoxy-D-threo-hexopyranos-4-uloseをもたらした。さらにORF14を加えた組み合わせで補助基質としてSAMを使用すると、C-3メチル基がequatorialなdTDP-3-amino-2,3,6-trideoxy-3-C-methyl-D-erythro-hexopyranos-4-uloseをもたらした。 また、ORF14によるdTDP-3-amino-2,3,6-trideoxy-D-threo-hexopyranos-4-uloseのC-methylationが、1.14ppmでのmethyl peakによって確認された。 すべての結果から提唱されている経路は次の通り。 dTDP-4-keto-6-deoxy-D-glucose ↓ ORF23(EvaA): C-2 deoxygenation ↓ ORF25(EvaB): C-3 amination dTDP-3-amino-2,3,6-trideoxy-D-threo-hexopyranos
- ORF113 (Vanco_00190, HE589771 46732-47544, +): hypothetical protein. 5.4 hypothetical protein
  PMID 18482700: The role of cep15 in the biosynthesis of chloroeremomycin: reactivation of an ancestral catalytic function. (Chem Biol. , 2008) Curator's comment: BLAST id77% Amycolatopsis orientalis (Nocardia orientalis) PCZA361.23 Cep15(Orf15)に相当するentry. PMID: 17044690でCep15(=Orf15)はdTDP-glucose形成を触媒するglucose-1-phosphate thymidyltransferaseとして機能すると提唱されているが、このとき見られた低いnucleotidyltransferase活性はホストのE.coliに由来すると考えられた。よって精製したCep15で想定されたnucleotidyltransferase or deacetylaseの触媒活性を確認。Cep15はどちらの活性も持たず、chloroeremomycin生合成で明らかな役割を持たない。 teicoplanin産生株のorf2* in-frame deletion mutantはteicoplaninを産生しなくなる。cep15の代わりに遺伝子操作しやすいbal2のin-frame deletion mutantを作成したが、wild株と変わらずbalhimycinを産生した。 deacetylasesとわかっているOrf2* and Dbv21と配列比較したところ、Cep15とBal2はmetal-binding Hisの代わりにAsnを持っていた。Orf2*のHisをAsnに置換すると不活性になった。逆にCep15のN164H mutantは活性のあるdeacetylaseとなった。 ACC Q939Y6 NITE Balhi_00190 PmId PMID 18482700: The role of cep15 in the biosynthesis of chloroeremomycin: reactivation of an ancestral catalytic function. (Chem Biol. , 2008) Curator's comment: BLAST id76% Amycolatopsis balhimycina Putative uncharacterized protein Orf2(Bal2)に相当するentry. teicoplanin cluster orf2*と似ていて紛らわしいので、balhimycin cluster orf2 を bal2 としてこの論文では扱っている。実験内容はO52804のコメント参照。 ACC R4SZ84 PmId PMID 24884615: Complete genome sequence and comparative genomic analyses of the vancomycin-producing Amycolatopsis orientalis. (BMC Genomics. , 2014) Curator's comment: BLAST id78% Amycolatopsis orientalis HCCB10007_(AORI_1489) vancomycinの大量産生に使用されているA. o
- vmt (Vanco_00200, HE589771 47597-48445, +): putative SAM-dependent N-methyltransferase. Leu1; 3.2 modification methylation; EC 2.1.1.-
  PMID 19389626: Structure and function of the glycopeptide N-methyltransferase MtfA, a tool for the biosynthesis of modified glycopeptide antibiotics. (Chem Biol. , 2009) Curator's comment: BLAST id67% Amycolatopsis orientalis (Nocardia orientalis) PCZA361.24 Orf16/MtfAに相当するentry. --- [PMIDなし]Expression and assay of an N-methyltransferase involved in the biosynthesis of a vancomycin group antibiotic. Chem. Commun., 2000, p103-104 MtfA(ORF16)をクローニング、発現、精製して測定に使用。 N-demethylvancomycin, そのaglycone, 環化されていない線状heptapeptide, (R)- and (S)-leucineを基質としてメチル化の程度を確認。基質を2つ用いた競合実験の結果もふまえ、chloroeremomycinの生合成経路におけるN-メチル化はheptapeptide骨格の酸化的架橋形成の後、ring 4 disaccharideの付加の前に起こると示唆される。 --- [PMID: 19389626](2009) MtfAは、vancomycin骨格を持つchloroeremomycinと違いteicoplanin骨格を持つdesulfo-A47934とteicoplaninを、SAM依存的様式でメチル化することができた。 さらにMtfAとMtfA複合体の結晶構造を解析している。 ACC R4T056 PmId PMID 24884615: Complete genome sequence and comparative genomic analyses of the vancomycin-producing Amycolatopsis orientalis. (BMC Genomics. , 2014) Curator's comment: BLAST id63% Amycolatopsis orientalis HCCB10007_(AORI_1490) vancomycinの大量産生に使用されているA. orientalis ATCC 43491由来工業用菌株HCCB10007の完全ゲノムシークエンス。そこからvcm cluster(AORI_1471-1505)を同定し、いくつかの遺伝子のmutantsを作製してin vivo機能を特徴づけている。 AORI_1490(vmt): Methyltransferase mutant作成あり。vmt mutantはdemethylvancomycinを蓄積した。demethylvancomycinの生物活性はvancomycinに匹敵する。 demethylvancomycin or aglucovancomycinを基質として、異種性発現したAORI_1490はdimethylvancomycin or dimethylaglucovancomycinを生成した。2つのメチル基はLeuのN末にある。メチル化はin vitro
- pgat (Vanco_00210, HE589771 49730-48426, -): putative aminotransferase. Hpg Dpg; 2.1 modification addition of extender units; EC 2.6.1.-
  PMID 11137816: Biosynthesis of L-p-hydroxyphenylglycine, a non-proteinogenic amino acid constituent of peptide antibiotics. (Chem Biol. , 2000) Curator's comment: BLAST id90% Amycolatopsis orientalis PCZA361.25 --- [PMID: 11137816](2000) L-p-hydroxyphenylglycine(Hpg)はvancomycinグループの抗生物質のaglyconeで構造的役割をする。L-Hpgを生合成する経路に提唱された酵素の特徴づけを、chloroeremomycin生合成gene clusterのタンパクで確認している。 ORF17は多くのamino acid transaminasesに配列相同性があるので、p-hydroxybenzoylformate → L-Hpgへの変換を触媒するp-hydroxyphenylglycine transaminase (HpgT)であると仮定。 ORF17はHmoと同様にN末maltose binding protein(MBP) fusion proteinとして発現、精製し、補酵素PLPと共にアッセイに使用した。 まず、HpgTにより L-Hpg + p-hydroxyphenylpyruvate → p-hydroxybenzoylformate + tyrosine をもたらす逆方向反応が実証された。 次に順方向が検討され、p-hydroxymandelate(Hmo基質), L-tyrosine, Hmo, HpgTでの反応で、p-hydroxybenzoylformate(Hmo産物) と L-Hpgが形成された。 また、HmaS基質であるp-hydroxybenzoylformateがHpgTの反応に関与することから、HmaS, Hmo, HpgTの3酵素による触媒サイクルが確立された。 その他のアミノ供与体またはアミノ受容体で、HpgTの基質特異性が検討されている。3-Cl-L-tyrosineもアミノ供与体として受け入れられる。 prephenate ↓ prephenate dehydrogenase (ORF1) p-hydroxyphenylpyruvate ↓ 4-hydroxymandelate synthase (ORF21, HmaS) L-p-hydroxymandelate ↓ p-hydroxymandelate oxidase (ORF22, Hmo) p-hydroxybenzoylformate ↓ L-p-hydroxyphenylglycine transaminase (ORF17, HpgT) + L-Tyr L-p-hydroxyphenylglycine + p-hydroxyphenylpyruvate --- [PMIDなし]Biosynthesis of the di-meta-hydroxyphenylglycine constituent of the vancomycin-group antibiotic chloroeremomycin. Chemical Communications(2001) 発現、精製してN末His-tag付きタンパクとして得たHpgT(ORF17)を L-di-meta-hydroxy
- vhp (Vanco_00220, HE589771 50074-50904, +): putative thioesterase. Bht unusual type; 1.4 Other
  PMID 11880037: Glycopeptide biosynthesis in Amycolatopsis mediterranei DSM5908: function of a halogenase and a haloperoxidase/perhydrolase. (Chem Biol. , 2002) PMID 19998400: The thioesterase Bhp is involved in the formation of beta-hydroxytyrosine during balhimycin biosynthesis in Amycolatopsis balhimycina. (Chembiochem. , 2010) Curator's comment: BLAST id88% Amycolatopsis balhimycina_bhp Putative hydrolase --- [PMID: 11880037](2002) bhaAの8.5kb下流にあるORF(bhp)が明らかになった。BhaAとBhpはbalhimycin生合成でのClの取り込みを担う酵素として検討され、BhaAのみがこれに必要とされることがわかった。 bhpでのin-frame deletion mutant(OP696)はbalhimycinを産生しなかったが、beta-hydroxytyrosineを補充するとbalhimycin産生を回復した。 よってbhpはbalhimycinの前駆体であるbeta-hydroxytyrosineの生合成に関与する。 Bhpのアミノ酸配列にputative thioesterase domainが検出されることから、thioester結合の加水分解によりBpsDからbeta-hydroxylated tyrosineを放出する機能が推測される。 --- [PMID: 19998400](2010) Bhpは、S-L-tyrosyl-N-acetyl cysteamine thioester (L-Tyr-SNAC)の15倍の効率で、S-beta-hydroxytyrosyl-N-acetyl cysteamine thioester (beta-OH-Tyr-SNAC)の加水分解を触媒することが示された。 よってBhpは、beta-OH-Tyr-S-PCP → 遊離beta-hydroxytyrosine (beta-OH-Tyr)への加水分解を高い基質特異性で触媒すると想像される。PCPに結合したままではNRPSに移されることができないと強く示唆される。 ACC R4SMZ4 PmId PMID 24884615: Complete genome sequence and comparative genomic analyses of the vancomycin-producing Amycolatopsis orientalis. (BMC Genomics. , 2014) Curator's comment: BLAST id85% Amycolatopsis orientalis HCCB10007_(AORI_1492) vancomycinの大量産生に使用されているA. orientalis ATCC 43491由来工業用菌株HCCB10007の完全ゲノムシークエンス。そこからvcm cluster(AORI_1471-1505)を同定し、いくつかの遺伝子のmutantsを作製
- vpsD (Vanco_00230, HE589771 50901-52664, +): putative L-tyrosine--PCP ligase/peptidyl carrier protein putative L-tyrosyl-PCP synthetase/peptidyl carrier protein. Bht; 1.4 Other
  modules and substrates: B1 tyrosine
  domain order (lower case is inactive): A - PCP
  PMID 11932455: Nonribosomal biosynthesis of vancomycin-type antibiotics: a heptapeptide backbone and eight peptide synthetase modules. (Microbiology. , 2002) PMID 20519494: Structural characterization of OxyD, a cytochrome P450 involved in beta-hydroxytyrosine formation in vancomycin biosynthesis. (J Biol Chem. , 2010) Curator's comment: BLAST id83% Amycolatopsis balhimycina_bpsD Peptide synthetase --- [PMID: 11932455](2002) balhimycin生合成gene clusterにおけるbpsA, bpsB, bpsC, bpsD, orf1の同定。 遺伝子置換によるbpsD mutantはbalhimycinを産生しないが、遺伝子補完により回復する。 さらにBpsDの基質認識部位を様々なA domainの基質認識部位と比較したところ、tyrosineに特異的なdomainとクラスター形成したので、BpsDはchloro-beta-hydroxytyrosineの生合成に関与すると予測し検証した。bpsD mutantはbeta-hydroxytyrosine補充によってbalhimycin産生を回復したので、BpsDはbeta-hydroxytyrosine合成に関与する。 --- [PMID: 20519494](2010) 発現・精製して得たOxyDとBpsD_PCP domainを滴定し、P450吸収スペクトルのシフトで基質結合を確認している。OxyDはBpsD_PCPに結合したアミノ酸を、基質として結合する。 ACC R4SV98 PmId PMID 24884615: Complete genome sequence and comparative genomic analyses of the vancomycin-producing Amycolatopsis orientalis. (BMC Genomics. , 2014) Curator's comment: BLAST id85% Amycolatopsis orientalis HCCB10007_(AORI_1493) vancomycinの大量産生に使用されているA. orientalis ATCC 43491由来工業用菌株HCCB10007の完全ゲノムシークエンス。そこからvcm cluster(AORI_1471-1505)を同定し、いくつかの遺伝子のmutantsを作製してin vivo機能を特徴づけている。 AORI_1493(vcmD): Non-ribosomal peptide synthetase このORFに関しては配列解析のみ。 Figure 5ではL-Bht合成に割り当てられている。
- oxyD (Vanco_00240, HE589771 52679-53869, +): putative cytochrome P450. Bht; 2.1 modification addition of extender units
  PMID 15342578: Biosynthesis of chloro-beta-hydroxytyrosine, a nonproteinogenic amino acid of the peptidic backbone of glycopeptide antibiotics. (J Bacteriol. , 2004) PMID 20519494: Structural characterization of OxyD, a cytochrome P450 involved in beta-hydroxytyrosine formation in vancomycin biosynthesis. (J Biol Chem. , 2010) Curator's comment: BLAST id88% Amycolatopsis balhimycina_oxyD Putative P450 monooxygenase --- [PMID: 15342578](2004) oxyDはbeta-hydroxytyrosine(beta-HT)形成に関与するbhp, bpsDとオペロンを形成することから、この経路への関与を調査。 oxyDのin-frame deletion mutant株OP090は活性のある化合物を産生できなかったが、oxyD geneでの相補によりbalhimycin産生を回復する。 ・oxyD deletion mutant OP090 ・bhp deletion mutant OP696 ・bpsD disruption mutant BpsD-cat ・null mutant JR1 (blocked in HPG and DPG synthesis) を用いてcross-feeding実験を実施。OP090はJR1との組み合わせでのみbalhimycin産生を回復。よってOP090は OP696, BpsD-catと同じ経路、すなわちbeta-HT合成でブロックされることが実証された。 beta-HTを含んだ培地でOP090を培養するとbalhimycin産生を回復したこともふまえ、OP090がbeta-HT合成でブロックされることが明白に実証された。 --- [PMID: 20519494](2010) 発現・精製して得たOxyDとBpsD_PCP domainを滴定し、P450吸収スペクトルのシフトで基質結合を確認している。OxyDはBpsD_PCPに結合したアミノ酸を、基質として結合する。 OxyDの結晶構造を測定。この結果とアミノ酸配列から、OxyDのようなアミノ酸が結合したPCPsを酸化するP450sの共通motifを同定している。 ACC R4SZ88 PmId PMID 24884615: Complete genome sequence and comparative genomic analyses of the vancomycin-producing Amycolatopsis orientalis. (BMC Genomics. , 2014) Curator's comment: BLAST id91% Amycolatopsis orientalis HCCB10007_(AORI_1494) vancomycinの大量産生に使用されているA. orientalis ATCC 43491由来工業用菌株HCCB10007の完全ゲノムシークエンス。そこからvcm cluster(AORI_1
- hmaS (Vanco_00250, HE589771 53998-55038, +): putative 4-hydroxymandelate synthase. Hpg; 2.1 modification addition of extender units; EC 1.13.11.46
  PMID 11137816: Biosynthesis of L-p-hydroxyphenylglycine, a non-proteinogenic amino acid constituent of peptide antibiotics. (Chem Biol. , 2000) PMID 18215022: Two roads diverged: the structure of hydroxymandelate synthase from Amycolatopsis orientalis in complex with 4-hydroxymandelate. (Biochemistry. , 2008) Curator's comment: BLAST id78% Amycolatopsis orientalis 4-hydroxymandelate synthase (EC:1.13.11.46) --- [PMID: 11137816](2000) L-p-hydroxyphenylglycine(Hpg)はvancomycinグループの抗生物質のaglyconeで構造的役割をする。L-p-hydroxyphenylglycineを生合成する経路に提唱された酵素の特徴づけを、chloroeremomycin生合成gene clusterのタンパクで確認している。 ORF21のアミノ酸配列は、酸化的チロシン分解の際にp-hydroxyphenylpyruvate → homogentisateへの変換を触媒するp-hydroxyphenylpyruvate dioxygenasesに似ている。 ORF21をN末His-tag付きapo型タンパクとして精製。過剰FeCl2でpreincubationすることでholo型を再構成し実験に使用している。このholo酵素は反応液中アスコルビン酸により活性型となる。 holo-ORF21は、p-hydroxyphenylpyruvate → p-hydroxymandelateへの変換を触媒することをHPLCで確認。L-p-hydroxyphenylglycine生合成経路の次の酵素ORF22(Hmo)とのin situ couplingにより、ベンジル位でのhydroxylateは立体特異的で、L-p-hydroxymandelateが得られることも確立されている。 Chorobaら(2000)も関連した報告をしていることが引用されているが、PubMedに未登録の論文である。この論文での命名に揃えて、ORF21は4-hydroxymandelate synthase(HmaS)と名付けられている。 --- [PMID: 18215022](2008) hydroxymandelate synthase (HMS)が形成する複合体の結晶構造解析。基質は同じだが産物の異なる4-hydroxyphenylpyruvate dioxygenase (HPPD)と比較している。 ACC R4T059 PmId PMID 24884615: Complete genome sequence and comparative genomic analyses of the vancomycin-producing Amycolatopsis orientalis. (BMC Genomics. , 2014) Curator's comment: BLAST id88% Amycolatopsis orien